RHEA:23612: alpha-santonin 1,2-reductase

Enzyme classification: EC 1.3.1.47, alpha-santonin 1,2-reductase
Equation: 1,2-dihydro-alpha-santonin + NAD(+) = alpha-santonin + NADH + H(+)
Left side:
- 1,2-dihydro-alpha-santonin [1,2-dihydro-α-santonin]: CHEBI:16850; formula C15H20O3, charge 0; SMILES CC1=C2[C@H]3OC(=O)[C@@H](C)[C@@H]3CC[C@@]2(C)CCC1=O
- NAD(+) [NAD(1−)]: CHEBI:57540; formula C21H26N7O14P2, charge -1; SMILES NC(=O)c1ccc[n+]([C@@H]2O[C@H](COP(=O)([O-])OP(=O)([O-])OC[C@H]3O[C@@H](n4cnc5c(N)ncnc54)[C@H](O)[C@@H]3O)[C@@H](O)[C@H]2O)c1
Right side:
- alpha-santonin [α-santonin]: CHEBI:16363; formula C15H18O3, charge 0; SMILES CC1=C2[C@H]3OC(=O)[C@@H](C)[C@@H]3CC[C@@]2(C)C=CC1=O
- NADH [NADH(2−)]: CHEBI:57945; formula C21H27N7O14P2, charge -2; SMILES NC(=O)C1=CN([C@@H]2O[C@H](COP(=O)([O-])OP(=O)([O-])OC[C@H]3O[C@@H](n4cnc5c(N)ncnc54)[C@H](O)[C@@H]3O)[C@@H](O)[C@H]2O)C=CC1
- H(+) [hydron]: CHEBI:15378; formula H, charge 1; SMILES [H+]
Reaction SMILES (left to right): [H][C@@]12CC[C@@]3(C)CCC(=O)C(C)=C3[C@@]1([H])OC(=O)[C@H]2C.NC(=O)C1=CC=C[N+]([C@@H]2O[C@H](COP(=O)([O-])OP(=O)([O-])OC[C@H]3O[C@@H](N4C=NC5=C4N=CN=C5N)[C@H](O)[C@@H]3O)[C@@H](O)[C@H]2O)=C1>>[H][C@@]12CC[C@@]3(C)C=CC(=O)C(C)=C3[C@@]1([H])OC(=O)[C@H]2C.NC(=O)C1=CN([C@@H]2O[C@H](COP(=O)([O-])OP(=O)([O-])OC[C@H]3O[C@@H](N4C=NC5=C4N=CN=C5N)[C@H](O)[C@@H]3O)[C@@H](O)[C@H]2O)C=CC1.[H+]
Status: approved, chemically balanced.
Cross-references: MetaCyc ALPHA-SANTONIN-12-REDUCTASE-RXN; KEGG R03882

Literature: PMID:3690421
